Organism: Neisseria meningitidis serogroup A / serotype 4A (strain DSM 15465 / Z2491)

Member: Lipoprotein signal peptidase, gene lspA (NMA0623), UniProt P65264, EC 3.4.23.36
  Release of signal peptides from bacterial membrane prolipoproteins. Hydrolyzes -Xaa-Yaa-Zaa-|-(S,diacylglyceryl)Cys-, in which Xaa is hydrophobic (preferably Leu), and Yaa (Ala or Ser) and Zaa (Gly or Ala) have small, neutral side chains.
  Location: Cell inner membrane; Multi-pass membrane protein
  Evidence for the pathway: by sequence model

Pathway: lipoprotein biosynthesis (signal peptide cleavage) (protein modification) in Neisseria meningitidis serogroup A / serotype 4A (strain DSM 15465 / Z2491).
